Integrative analysis of metabolomics and transcriptomics revealing activation of lignin biosynthesis pathway in rice infected by Pst
Coordinated transcriptomic and metabolomic responses in rice reveal lignin-based physical barriers as key mechanisms of nonhost resistance to rust fungi. Ce Zhang, et al. PLoS Genet. 2025 May;21(5). PMC12121910, F4

A schematic of the lignin synthesis pathway showing the relative levels of specific metabolites in rice leaves infected with Puccinia striiformis f. sp. tritici (Pst) (blur bar) or mock-inoculated leaves (purple bar) at 48 and 120 hours post inoculation (hpi), and the relative transcription levels of selected genes at 24, 48, and 120 hpi. Metabolite peak intensities (n = 3, average ± SD) are depicted on the primary y axis. Asterisks indicate statistically significant differences compared to the mock controls using two-sided Student’s t-test. (*P < 0.05, **P < 0.01). The heatmap represents changes in transcript level of genes as log2(fold change) in comparison with the mock controls. Enzymes catalyze the biochemical reaction are indicated in white text in green box. PAL, phenylalanine ammonia lyase; C4H, cinnamate 4-hydroxylase; 4CL, 4-coumarate-CoA ligase; CCR, cinnamoyl-CoA reductase; CAD, cinnamyl alcohol dehydrogenase; LAC, laccase; C3H, p-coumaroyl ester 3-hydroxylase; CAIdOMT, 5-hydroxyconiferaldehyde O-methyltransferase; CCoAOMT, caffeoyl-CoA O-methyltransferase; CAId5H, coniferaldehyde 5-hydroxylase

Text mining of the figure suggests these Homo sapiens genes: HP, COMT, CAD, PRX
